A KEGG ortholog group

Functional classification
KEGG Orthology (KO) > Brite Hierarchies > Protein families: signaling and cellular processes > Transporters
Transporters > Other transporters > Pores ion channels

Name of this ortholog: formate transporter
KEGG ortholog K21993
Symbol: fdhC

Genes in model organisms
Bacillus subtilis subsp. subtilis 168: yrhG

Cross-references
COG: COG2116
GO: 0015499
TC: 1.A.16.2

References
Nolling J and Reeve JN. Growth- and substrate-dependent transcription of the formate dehydrogenase (fdhCAB) operon in Methanobacterium thermoformicicum Z-245. J Bacteriol 179:899-908 (1997) PMID:9006048
Hendrickson EL et al. Complete genome sequence of the genetically tractable hydrogenotrophic methanogen Methanococcus maripaludis. J Bacteriol 186:6956-69 (2004) doi:10.1128/JB.186.20.6956-6969.2004
